Pathway figure: Effective graph reveals redundancy, canalization, and control pathways in biochemical regulation and signaling
Paper: The effective graph reveals redundancy, canalization, and control pathways in biochemical regulation and signaling. Alexander J. Gates, et al. Proc Natl Acad Sci U S A. 2021 Mar 23;118(12):e2022598118. PMC8000424, F5
Text mining of the figure suggests these Homo sapiens genes: PDK1, SGK1, PTEN, PBX1, FOXA1, FOXO3, MCL1, BAD, BCL2, PRB3, ESR1, MYC, CCND2, PRB2, CDK2

Caption: Study of the ER+ breast cancer BN model. (A) Hierarchical rendering of the effective graph for the BN model of ER+ breast cancer. Edge thickness denotes its effectiveness, thresholded to ; node color denotes constituent pathways (legend is in the top right corner). (B) Conditional effective graph with Alpelisib= ON (pinned state denoted with bold text and blue border), revealing how it renders much of the influence from (receptor tyrosine kinases) pathway redundant (red dashed edges) while fixing the state of several variables in the pathway, such as the phospholipid (phospholipid); variables whose state becomes fixed (constants) are denoted by a blue border, and edges that transmit a constant input state are denoted by a dashed blue color. (C) Spreading dynamics of perturbations to each of the seven drugs in the model and the proportion of network effectively reachable. (D) Effectiveness of outgoing edges of drug variables; and denote out-degree and effective out-degree, respectively.
